Major events and mechanisms mediating iron homeostasis
When Pathways Converge: Iron, Lipid Peroxidation, and α‐Synuclein in Ferroptosis‐Driven Dopaminergic Neurodegeneration. Carmem L. Sperlich, et al. J Neurochem. 2026 Apr 13;170(4). PMC13071552, F1

Major events and mechanisms mediating iron homeostasis. The primary route for cellular iron entry is the transferrin (Tf)‐dependent pathway. Holotransferrin binds to transferrin receptor 1 (TfR1) on the cell surface, and the complex is internalized via endocytosis (event 1). Within acidified endosomes, ferric iron (Fe3+) is released from transferrin and reduced to ferrous iron (Fe2+) by metalloreductases such as six‐transmembrane epithelial antigen of prostate 3 (STEAP3) (event 2). This Fe2+ can then be transported into the cytosol by divalent metal transporter 1 (DMT1) (event 3). Iron can also enter cells as non‐transferrin‐bound iron (NTBI) via transporters including ZIP14, ZIP8, and DMT1 (event 4). In the cytosol, excess Fe2+ is sequestered by ferritin, the major iron storage protein (event 5). Ferritin's ferroxidase activity oxidizes Fe2+ to Fe3+ for safe storage within its mineral core (event 6). Cytosolic Fe2+ can also be chelated by glutathione (GSH) (event 7). Excess cellular iron is exported via ferroportin (FPN) (event 8), the sole mammalian iron exporter, whose activity is inhibited by the hormone hepcidin (event 9). The exported Fe2+ is oxidized to Fe3+ by ferroxidases like ceruloplasmin and hephaestin (event 10). Events 1–10 are indicated as orange triangles. References for the aforementioned events are present in the main text

Text mining of the figure suggests these Homo sapiens genes: STEAP3, DMRT1, SLC11A2, CHMP2B, TFRC, SLC39A8, SLC39A14, SLC40A1
